CB 1093
Rattus norvegicus, Comparative Toxicogenomics Database, MeSH C103436

CB 1093 results in increased expression of protein:
- Esr1 (PMID 17029789)
